Automatic matches of the figure's words to Homo sapiens gene names (unchecked): LZTR1, TRIM71, GRB2, PDK1, SPOP, NEDD4, PTEN, TRAF6, FBXW7, TSC1, BRCA1, RHEB

Caption: PI3K/Akt and Ras/MAPK signaling pathway processes and associated ubiquitination. Phosphorylated RTK can activate upstream proteins of the PI3K/Akt pathway and Ras/MAPK pathway, resulting in downstream Ras/Raf/MAPK cascade reaction and activation of the key protein Akt, ultimately leading to abnormal cell behavior and the occurrence of HCC. In this process, many transducers can be activated or degraded by different E3 ubiquitin ligase ubiquitination, accelerating the disorder and abnormal activation of the pathway
Paper: Ubiquitination in hepatocellular carcinoma immunity. Jianan Zhao, et al. J Transl Med. 2025;23(NA). PMC12102898, F1
Pathway figure: PI3K/Akt and Ras/MAPK signaling pathway processes and associated ubiquitination
